MNXR166290: 2-oxo-acid reductase

Reaction: AH2 + a 2-oxocarboxylate = A + a (2R)-2-hydroxycarboxylate
Not balanced or not checked.
EC numbers: 1.1.99.30 (2-oxo-acid reductase)

The same reaction in each source database:
- Rhea 23664: a (2R)-2-hydroxycarboxylate + A = a 2-oxocarboxylate + AH2
